Organism: Homo sapiens

Steps in order:

(1) FASL binds FAS Receptor
FASL (FAS antigen ligand) binds FAS receptor (CD95) (Brunner et al. 1995).
Reaction: FASLG(1-281) [extracellular region] + FAS [plasma membrane] -> FASL:FAS Receptor monomer [plasma membrane]
Where:
  FASL:FAS Receptor monomer = complex of FASLG(1-281), FAS
Evidence (PubMed): 7530336
Leads to: step 2

(2) Trimerization of the FASL:FAS receptor complex
The complex of FASL (FAS antigen ligand) and FAS receptor (CD95) trimerizes (Kischkel et al. 1995).
Reaction: 3 FASL:FAS Receptor monomer -> FASL:FAS Receptor Trimer
Takes place in: plasma membrane
Where:
  FASL:FAS Receptor Trimer = complex of 3 FASL:FAS Receptor monomer
Evidence (PubMed): 8521815
Leads to: step 3

(3) FasL:Fas binds FADD
FADD (FAS-associating death domain-containing) protein binds FASL:FAS receptor trimer through interaction of death domains of FADD and FAS (Boldin et al. 1995).
Reaction: FASL:FAS Receptor Trimer [plasma membrane] + 2 FADD [cytosol] -> FASL:FAS Receptor Trimer:FADD [plasma membrane]
Where:
  FASL:FAS Receptor Trimer:FADD = complex of FASL:FAS Receptor Trimer, 2 FADD
Evidence (PubMed): 7536190
Leads to: step 5, step 4

(4) FASL:FAS Receptor Trimer:FADD complex binds procaspase-10
FADD recruits caspase-10 precursor (pro-caspase-10) to FASL:FAS receptor trimer (Wang et al. 2001, Sprick et al. 2002).
Reaction: CASP10(1-521) [cytosol] + FASL:FAS Receptor Trimer:FADD [plasma membrane] -> FASL:FAS Receptor Trimer:FADD:pro-Caspase-10 [plasma membrane]
Where:
  FASL:FAS Receptor Trimer:FADD:pro-Caspase-10 = complex of CASP10(1-521), FASL:FAS Receptor Trimer:FADD
Evidence (PubMed): 11717445, 12198154
Follows, from another pathway: TP53 stimulates CASP10 expression

(5) FASL:FAS Receptor Trimer:FADD complex binds pro-Caspase-8
Caspase-8 precursor (Pro-Caspase-8, also known as MACH) binds the complex of FADD and FASL:FAS receptor trimer (Boldin et al. 1996).
Reaction: FASL:FAS Receptor Trimer:FADD [plasma membrane] + CASP8(1-479) [cytosol] -> FASL:FAS trimer:FADD:CASP8(1-479) [plasma membrane]
Where:
  FASL:FAS trimer:FADD:CASP8(1-479) = complex of FASL:FAS Receptor Trimer:FADD, CASP8(1-479)
Evidence (PubMed): 8681376
Leads on, in another pathway, to: FLIP(L) and procaspase-8 form heterodimer in FasL/CD95 signaling; FLIP(S) and procaspase-8 form heterodimer; FLIP(L) and procaspase-8 form heterodimer; FAS-mediated dimerization of procaspase-8

Genes (5): CASP10, CASP8, FADD, FAS, FASLG

These steps make up the pathway: FasL/ CD95L signaling
Reactome R-HSA-75157; GO: apoptotic signaling pathway (GO:0097190)

Parent pathway: Death Receptor Signaling

The Fas family of cell surface receptors initiate the apototic pathway through interaction with the external ligand, FasL. The cytoplasmic domain of Fas interacts with a number of molecules in the transduction of the external signal to the cytoplasmic side of the cell membrane. The most notable cytoplasmic domain is the Death Domain (DD) that is involved in recruiting the FAS-associating death domain-containing protein (FADD). This interaction drives downstream events.
Evidence (PubMed): 11048727, 7538907, 1713127, 2469768